Enzyme: WNK1
Organism: Homo sapiens
Modification: phosphorylation
Protein name: Serine/threonine-protein kinase WNK1

Substrates and sites (the sources may list a subunit or partner of the modifying enzyme):
1. NEDD4L: Ser342 [dbPTM; PMID 15328345, 18669648, 20525693]; Ser449 [dbPTM; PMID 18669648, 18691976, 20525693]
2. OSR1: Thr185 [KEA; PMID 18270262]
3. OXSR1: Thr185 [KEA, PhosphoNetworks, PhosphoSite, REACH, SIGNOR, Sparser, phosphoELM; PMID 16083423, 18270262, 17190791, 23026752]; Ser325 [HPRD, KEA, PhosphoSite, REACH, SIGNOR, Sparser, phosphoELM; PMID 16083423, 18270262, 17190791, 23026752, 24555568, 27050278]
4. PCF11: Ser120 [PhosphoSite]; Thr121 [PhosphoSite]
5. SLC12A2: Thr1023 [SIGNOR; PMID 36318922]
6. SLC12A6: Thr991 [PhosphoSite, SIGNOR; PMID 19665974]; Thr1048 [PhosphoSite, SIGNOR; PMID 19665974]
7. STK39: Thr231 [PhosphoNetworks, PhosphoSite, SIGNOR, phosphoELM; PMID 16083423, 17190791]; Ser371 [HPRD, PhosphoSite, SIGNOR, phosphoELM; PMID 16083423, 17190791, 18270262]
8. SYT2: Thr199 [SIGNOR; PMID 15350218]
9. WNK1: Ser382 [KEA, PhosphoSite, RLIMS-P, SIGNOR, Sparser; PMID 18270262, 12374799, 17190791, 22032326]
10. WNK4: Ser335 [KEA; PMID 15883153]